Schematic of estrogen metabolic pathway
Relationship of serum estrogens and estrogen metabolites to postmenopausal breast cancer risk: a nested case-control study. Roni T Falk, et al. Breast Cancer Res. 2013;15(2):R34-R34. PMC4053199, F1

Schematic of estrogen metabolic pathway. Adapted from Fuhrman et al. [].
